Pathway figure: Action induced by 3-MCPD
Paper: Occurrence of 5-Hydroxymethylfurfural, Acrylamide, 3-Monochloro-1,2-Propanoldiol and Melamine in Infant Formulas: What Do We Know About These Compounds?. Xóchitl Yanine Méndez-Alvarado, et al. Toxics. 2025 Mar;13(3). PMC11946680, F7
Candidate Homo sapiens genes, from OCR of the figure and alias matching: RIPK3, MLKL, RIPK1

Caption: Mechanism of action induced by 3-MCPD. It causes a decrease in mitochondrial membrane potential (MMP), which triggers the activation of the RIPK1/RIPK3/MLKL signaling pathway involved in necroptosis processes (Modified from [115,119]). (Image created with BioRender.com)
